MNXR187337: reaction in the MetaNetX namespace

Reaction: H(+) (MNXM1) + sulfite (MNXM726339) + DsrC-disulfide-form (MNXM727365) = DsrC-L-cysteine-S-sulfate (MNXM744385)
Mass and charge balanced.

The same reaction in each source database:
- ModelSEED rxn47227: DsrC-L-cysteine-S-sulfate = Sulfite + DsrC-disulfide-form
